N(1)-acetylpolyamine oxidase
Rhea reaction RHEA:25868

Enzyme classification: EC 1.5.3.13, N(1)-acetylpolyamine oxidase
Equation: N(1),N(12)-diacetylspermine + O2 + H2O = 3-acetamidopropanal + N(1)-acetylspermidine + H2O2
Left side:
- N(1),N(12)-diacetylspermine [N1,N12-diacetylsperminium(2+)]: CHEBI:58550; formula C14H32N4O2, charge 2; SMILES CC(=O)NCCC[NH2+]CCCC[NH2+]CCCNC(C)=O
- O2 [dioxygen]: CHEBI:15379; formula O2, charge 0; SMILES O=O
- H2O [water]: CHEBI:15377; formula H2O, charge 0; SMILES O
Right side:
- 3-acetamidopropanal: CHEBI:30322; formula C5H9NO2, charge 0; SMILES CC(=O)NCCC=O
- N(1)-acetylspermidine [N1-acetylspermidinium(2+)]: CHEBI:58324; formula C9H23N3O, charge 2; SMILES CC(=O)NCCC[NH2+]CCCC[NH3+]
- H2O2 [hydrogen peroxide]: CHEBI:16240; formula H2O2, charge 0; SMILES OO
Reaction SMILES (left to right): CC(=O)NCCC[NH2+]CCCC[NH2+]CCCNC(C)=O.O=O.[H]O[H]>>[H]C(=O)CCNC(C)=O.CC(=O)NCCC[NH2+]CCCC[NH3+].[H]OO[H]
Status: approved, chemically balanced.
Gene Ontology function: GO:0052903 N(1)-acetylpolyamine oxidase activity
Cross-references: MetaCyc RXN-10460

Enzymes curated in Swiss-Prot (3 proteins, 3 organisms):
- Homo sapiens (Human): PAOX, Peroxisomal N(1)-acetyl-spermine/spermidine oxidase (Q6QHF9; experimental; PMID:12477380)
- Mus musculus (Mouse): Paox, Peroxisomal N(1)-acetyl-spermine/spermidine oxidase (Q8C0L6; experimental; PMID:12660232)
- Bos taurus (Bovine): PAOX, Peroxisomal N(1)-acetyl-spermine/spermidine oxidase (Q865R1; by similarity)

Literature: PMID:12670477, PMID:12660232, PMID:12477380
